Pathway figure: Plant hormone signal transduction pathway, with Zhuansihao serving as the control and 071113 as the experimental group
Paper: Deciphering the Molecular Mechanism of the Intermediate Secondary Growth and Internode Elongation of the Castor Bean (Ricinus communis L.) by the Combined Analysis of the Transcriptome and Metabolome. Yujie Chen, et al. Int J Mol Sci. 2024 Jan;25(2). PMC10816189, F6
Candidate Homo sapiens genes, from OCR of the figure and alias matching: 108348016, EBF2, EBF1, BIN2, COIL

Caption: Plant hormone signal transduction pathway, with Zhuansihao serving as the control and 071113 as the experimental group. In this figure, up-regulated genes are depicted in red, while down-regulated genes are shown in green. Both up-regulated and down-regulated genes are shown in blue. These genes were identified through RNA-Seq sequencing in the 071113 experimental group
